CCND2 (cyclin D2)
Homo sapiens, PhosphoSitePlus regulatory sites

Protein type: Cell cycle regulation; Motility/polarity/chemotaxis
UniProt: P30279

Modified sites with a known effect (1):
- T280 phosphorylation: DELDQAStPTDVRDI | domain Cyclin_C | function: protein degradation | process: cell cycle regulation; cell growth, inhibited | note: phosphodeficient mutants show increased proliferation; CCND2 T280A significantly increased cell growth | PMID 17486076; 24705253; 27843138
